# S100A9
Organism: Homo sapiens
Protein name: Protein S100-A9

Receptors in cell-cell communication lists:
1. TLR4 (Toll-like receptor 4): listed by CellTalkDB, ConnectomeDB2025, ICELLNET v2, LIANA consensus, LRdb, NicheNet v2, OmniPath ligrecextra, Ramilowski 2015, connectomeDB2020, iTALK; Innate immune: TLR; secreted ligand; literature supported; stimulation; PMID 17767165, 28137827
2. AGER (Advanced glycation end product-specific receptor): listed by CellTalkDB, Cellinker (via LIANA), ConnectomeDB2025, LIANA consensus, NicheNet v2; inferred from the human pair; PMID 28504650
3. CD36 (Platelet glycoprotein 4): listed by CellTalkDB, ConnectomeDB2025, LIANA consensus, NicheNet v2; PMID 24691441, 11141076
4. CD68 (Macrosialin): listed by CellTalkDB, ConnectomeDB2025, LIANA consensus, NicheNet v2; inferred from the human pair; PMID 27312849
5. ALCAM (CD166 antigen): listed by CellTalkDB, ConnectomeDB2025, NicheNet v2; PMID 27151304
6. ITGB2 (Integrin beta-2): listed by CellTalkDB, LIANA consensus, NicheNet v2; PMID 9570563
7. BSG (Basigin): listed by ConnectomeDB2025; PMID 27388991
8. CD14 (Monocyte differentiation antigen CD14): listed by ConnectomeDB2025; PMID 27228163
9. CD33 (Myeloid cell surface antigen CD33): listed by ConnectomeDB2025; PMID 24216507
10. CD69 (Early activation antigen CD69): listed by ConnectomeDB2025; PMID 26296369
11. MCAM (Cell surface glycoprotein MUC18): listed by ConnectomeDB2025; PMID 27151304